Possible Homo sapiens genes, matched automatically to the figure's text: ATF2, IGF1R, ELK1, EGFR, CYP19A1, TERT, IGF1, SP1

Caption: Protein-protein interaction network of estrogen-dependent breast cancer signaling in ingenuity pathway analysis database (IPA).
Paper: The possible role of arsenic and gene-arsenic interactions in susceptibility to breast cancer: a systematic review. Roxana Moslehi, et al. Rev Environ Health. ;36(4):523-534. PMC8258236, F2
Pathway figure: Possible role of arsenic and gene-arsenic interactions in susceptibility to breast cancer: a systematic review
